Reaction: Prephenate <-> H2O + CO2 + Phenylpyruvate (SABIO-RK)

Amycolatopsis methanolica: prephenate dehydratase (EC 4.2.1.51), pheA (Q44104). Source: Prephenate dehydratase of the actinomycete Amycolatopsis methanolica: purification and characterization of wild-type and deregulated mutant proteins (PMID 7755580).
  - Prephenate => CO2 + Phenylpyruvate + H2O; rate law Hill Cooperativity; pH 7.5, 37 °C; S_half(Prephenate) 0.000142 ± 1.39e-05 M, concentration(Prephenate) 0 to 0.00066 M, Vmax 0.0006333 ± 3.167e-05 katal g^-1, Hill coefficient(Prephenate) 1.33 ± 0.11
  - Prephenate => Phenylpyruvate + CO2 + H2O; inhibited by Phenylalanine; rate law Hill Cooperativity; pH 7.5, 37 °C; Vmax 0.00036 ± 1.167e-05 katal g^-1, concentration(Prephenate) 0 to 0.00066 M, concentration(Phenylalanine) 5e-06 M, S_half(Prephenate) 0.000209 ± 1.19e-05 M, Hill coefficient(Prephenate) 1.49 ± 0.07, Ki(Phenylalanine) 6.7e-06 M
  - Prephenate => CO2 + Phenylpyruvate + H2O; inhibited by Phenylalanine; rate law Hill Cooperativity; pH 7.5, 37 °C; concentration(Phenylalanine) 0.0001 M, Vmax 0.0002183 ± 1.5e-05 katal g^-1, concentration(Prephenate) 0 to 0.00066 M, S_half(Prephenate) 0.000345 ± 2.81e-05 M, Hill coefficient(Prephenate) 2.1 ± 0.16
  - Prephenate => Phenylpyruvate + H2O + CO2; activated by Tyrosine; rate law Hill Cooperativity; pH 7.5, 37 °C; Hill coefficient(Prephenate) 1.37 ± 0.1, concentration(Tyrosine) 5e-06 M, Activation constant(Tyrosine) 4.1e-06 M, Vmax 0.001008 ± 3.167e-05 katal g^-1, concentration(Prephenate) 0 to 0.00066 M, S_half(Prephenate) 9.6e-05 ± 6e-06 M
  - Prephenate => Phenylpyruvate + H2O + CO2; activated by Tyrosine; rate law Hill Cooperativity; pH 7.5, 37 °C; Hill coefficient(Prephenate) 1.49 ± 0.15, concentration(Prephenate) 0 to 0.00066 M, Vmax 0.001043 ± 4e-05 katal g^-1, concentration(Tyrosine) 0.0001 M, S_half(Prephenate) 9.3e-05 ± 7e-06 M
  - Prephenate => CO2 + H2O + Phenylpyruvate; activated by Tyrosine
  - Prephenate => H2O + CO2 + Phenylpyruvate; inhibited by Phenylalanine
  - Prephenate => H2O + Phenylpyruvate + CO2; inhibited by Phenylalanine
  - Prephenate => CO2 + Phenylpyruvate + H2O
  - Prephenate => CO2 + H2O + Phenylpyruvate
  - Prephenate => Phenylpyruvate + H2O + CO2; inhibited by Phenylalanine
  - Prephenate => H2O + Phenylpyruvate + CO2; activated by Tyrosine
Arabidopsis thaliana: prephenate dehydratase (EC 4.2.1.51).
  - Prephenate => CO2 + H2O + Phenylpyruvate; recombinant; pH 7.5, 37 °C; concentration(Prephenate) 0.001 M, Km(Prephenate) 0.0008 M, kcat 0.03 s^-1, concentration(unknown compound) 0.3 mg/ml, Vmax 2.8e-07 katal g^-1, kcat/Km(Prephenate) 38 M^-1 s^-1
  - Prephenate => CO2 + Phenylpyruvate + H2O; recombinant; pH 7.5, 37 °C; Vmax 1.6e-06 katal g^-1, concentration(unknown compound) 0.04 mg/ml, concentration(Prephenate) 0.001 M, kcat 0.16 s^-1, Km(Prephenate) 0.00068 M, kcat/Km(Prephenate) 240 M^-1 s^-1
Arabidopsis thaliana: prephenate dehydratase (EC 4.2.1.51), ADT6 (Q9SGD6). Source: Phenylalanine biosynthesis in Arabidopsis thaliana. Identification and characterization of arogenate dehydratases (PMID 17726025).
  - Prephenate => Phenylpyruvate + H2O + CO2; recombinant; pH 7.5, 37 °C; Vmax 4e-07 katal g^-1, kcat/Km(Prephenate) 16 M^-1 s^-1, concentration(unknown compound) 0.3 mg/ml, Km(Prephenate) 0.00244 M, concentration(Prephenate) 0.001 M, kcat 0.04 s^-1
Corynebacterium glutamicum: prephenate dehydratase (EC 4.2.1.51), pheA (P10341). Source: Mutational analysis of feedback inhibition and catalytic sites of prephenate dehydratase from Corynebacterium glutamicum (PMID 14749915).
  - Prephenate => CO2 + Phenylpyruvate + H2O; rate law Michaelis-Menten; recombinant; pH 7.5, 30 °C; kcat/Km(Prephenate) 28.5 M^-1 s^-1, concentration(unknown compound) 0.0155 mg/ml, kcat 0.002 ± 0.001 s^-1, Km(Prephenate) 7e-05 ± 1e-05 M, concentration(Prephenate) 0.00133 M, specific enz. activity 0.000158 ± 1.75e-05 M s^-1 g^-1
  - Prephenate => CO2 + H2O + Phenylpyruvate
  - Prephenate => Phenylpyruvate + H2O + CO2
  - Prephenate => H2O + CO2 + Phenylpyruvate
  - Prephenate => H2O + Phenylpyruvate + CO2
  - Prephenate => Phenylpyruvate + CO2 + H2O
Escherichia coli: prephenate dehydratase (EC 4.2.1.51), pheA (P0A9J8). Source: Probing the catalytic mechanism of prephenate dehydratase by site-directed mutagenesis of the Escherichia coli P-protein dehydratase domain (PMID 10769128).
  - Prephenate => H2O + CO2 + Phenylpyruvate; rate law Michaelis-Menten; recombinant; pH 8.2, 37 °C; Km(Prephenate) 0.000559 ± 7.8e-05 M, kcat 32.2 ± 1.583 s^-1, kcat/Km(Prephenate) 57.67 M^-1 s^-1
  - Prephenate => CO2 + H2O + Phenylpyruvate
  - Prephenate => CO2 + Phenylpyruvate + H2O
  - Prephenate => H2O + Phenylpyruvate + CO2
  - Prephenate => H2O + CO2 + Phenylpyruvate
  - Prephenate => Phenylpyruvate + CO2 + H2O
  - Prephenate => CO2 + Phenylpyruvate + H2O; rate law Michaelis-Menten; recombinant; pH 8.2, 37 °C; kcat 31.55 ± 1.883 s^-1, kcat/Km(Prephenate) 48.67 M^-1 s^-1, Km(Prephenate) 0.000648 ± 8.6e-05 M
Escherichia coli: prephenate dehydratase (EC 4.2.1.51), pheA (P0A9J8). Source: Chorismate mutase-prephenate dehydratase from Escherichia coli. Study of catalytic and regulatory domains using genetically engineered proteins (PMID 9497350).
  - Prephenate => CO2 + H2O + Phenylpyruvate; rate law Michaelis-Menten; recombinant; pH 8.2, 37 °C; Km(Prephenate) 0.000549 ± 5.8e-05 M, concentration(unknown compound) 0.0005 to 0.00075 mg/ml, kcat/Km(Prephenate) 4.833e+04 M^-1 s^-1, kcat 26.15 ± 0.9833 s^-1, concentration(Prephenate) 0 to 0.0005 M
  - Prephenate => Phenylpyruvate + H2O + CO2
  - Prephenate => CO2 + H2O + Phenylpyruvate
  - Prephenate => CO2 + Phenylpyruvate + H2O
  - Prephenate => CO2 + Phenylpyruvate + H2O; inhibited by L-Phenylalanine
  - Prephenate => H2O + CO2 + Phenylpyruvate; inhibited by L-Phenylalanine; rate law Hill Cooperativity; recombinant; pH 8.2, 37 °C; concentration(unknown compound) 0.0005 to 0.00075 mg/ml, concentration(L-Phenylalanine) 2e-05 M, concentration(Prephenate) 0 to 0.0005 M, Hill coefficient(Prephenate) 1.5
  - Prephenate => Phenylpyruvate + CO2 + H2O; inhibited by L-Phenylalanine
  - Prephenate => H2O + Phenylpyruvate + CO2; inhibited by L-Phenylalanine
  - Prephenate => Phenylpyruvate + CO2 + H2O; inhibited by L-Phenylalanine; rate law Hill Cooperativity; recombinant; pH 8.2, 37 °C; concentration(L-Phenylalanine) 5e-05 M, concentration(Prephenate) 0 to 0.0005 M, concentration(unknown compound) 0.0005 to 0.00075 mg/ml, Hill coefficient(Prephenate) 2.7
Methanocaldococcus jannaschii: prephenate dehydratase (EC 4.2.1.51).
  - Prephenate => CO2 + H2O + Phenylpyruvate; pH 7.5, 37 °C; kcat 8.9 s^-1, concentration(Prephenate) 0.001 M, Km(Prephenate) 0.00037 M, concentration(unknown compound) 0.004 mg/ml
Methanocaldococcus jannaschii: prephenate dehydratase (EC 4.2.1.51), pheA (Q58054). Source: A monofunctional and thermostable prephenate dehydratase from the archaeon Methanocaldococcus jannaschii (PMID 17115705).
  - Prephenate => H2O + CO2 + Phenylpyruvate; rate law Michaelis-Menten; recombinant; pH 8, 30 °C; kcat/Km(Prephenate) 5.6e+05 M^-1 s^-1, Km(Prephenate) 2.2e-05 ± 1e-06 M, concentration(unknown compound) 2e-10 to 4e-09 M, kcat 12.3 ± 0.2 s^-1
  - Prephenate => H2O + Phenylpyruvate + CO2; inhibited by L-Phenylalanine; rate law Inhibition; recombinant; pH 8, 30 °C; concentration(Prephenate) 0 to 0.00015 M, Ki(L-Phenylalanine) 5e-07 M, concentration(L-Phenylalanine) 0 to 1e-05 M
Mycobacterium tuberculosis: prephenate dehydratase (EC 4.2.1.51), pheA (P9WIC3). Source: pheA (Rv3838c) of Mycobacterium tuberculosis encodes an allosterically regulated monofunctional prephenate dehydratase that requires both catalytic and regulatory domains for optimum activity (PMID 15753077).
  - Prephenate => Phenylpyruvate + H2O + CO2; rate law Michaelis-Menten; recombinant; pH 8.2, 37 °C; Vmax 0.002083 mol s^-1 g^-1, Km(Prephenate) 0.0005 M, concentration(Prephenate) 0.0001 to 0.002 M, concentration(unknown compound) 5e-08 to 2.5e-07 M
Pantoea agglomerans: arogenate dehydratase (EC 4.2.1.91). Source: A single cyclohexadienyl dehydratase specifies the prephenate dehydratase and arogenate dehydratase components of one of two independent pathways to L-phenylalanine in Erwinia herbicola (PMID 1897969).
  - Prephenate => CO2 + H2O + Phenylpyruvate; rate law Michaelis-Menten; pH 7.2, 37 °C; Km(Prephenate) 0.00017 M, concentration(Prephenate) 0 to 0.005 M, Vmax 0.00049 mol s^-1 g^-1
Pseudomonas aeruginosa: prephenate dehydratase (EC 4.2.1.51), pheC (Q01269). Source: Cyclohexadienyl dehydratase from Pseudomonas aeruginosa. Molecular cloning of the gene and characterization of the gene product (PMID 1733946).
  - Prephenate => H2O + Phenylpyruvate + CO2; recombinant; pH 7.5, 37 °C; Km(Prephenate) 0.00042 M, concentration(Prephenate) 0 to 0.001 M, Vmax 0.005128 mol s^-1 g^-1
  - Prephenate => Phenylpyruvate + CO2 + H2O; pH 7.5, 37 °C; concentration(Prephenate) 0 to 0.001 M, Km(Prephenate) 0.0004 M
  - Prephenate => H2O + CO2 + Phenylpyruvate; inhibited by L-Arogenate; rate law Competitive inhibition; pH 7.5, 37 °C; concentration(Prephenate) 0 to 0.001 M, Ki(L-Arogenate) 0.0002 M, concentration(L-Arogenate) 0 to 0.0004 M
  - Prephenate => H2O + Phenylpyruvate + CO2; inhibited by L-Arogenate; rate law Competitive inhibition; recombinant; pH 7.5, 37 °C; concentration(L-Arogenate) 0 to 0.0004 M, concentration(Prephenate) 0 to 0.001 M, Ki(L-Arogenate) 0.0002 M
Pseudomonas aeruginosa: prephenate dehydratase (EC 4.2.1.51), pheC (Q01269). Source: Dual enzymatic routes to L-tyrosine and L-phenylalanine via pretyrosine in Pseudomonas aeruginosa (PMID 407230).
  - Prephenate => Phenylpyruvate + H2O + CO2; pH 7.9, 37 °C; Km(Prephenate) 3e-05 M, concentration(Prephenate) 0 to 0.001 M, Vmax 4.5e-06 mol s^-1 g^-1
  - Prephenate => Phenylpyruvate + CO2 + H2O; pH 7.9, 37 °C; concentration(Prephenate) 0 to 0.001 M, Km(Prephenate) 5e-05 M, Vmax 5.55e-06 mol s^-1 g^-1
  - Prephenate => H2O + Phenylpyruvate + CO2; pH 7.9, 37 °C; Km(Prephenate) 5e-05 M, Vmax 9.267e-06 mol s^-1 g^-1, concentration(Prephenate) 0 to 0.001 M
Pseudomonas aeruginosa: prephenate dehydratase (EC 4.2.1.51), pheA (Q9HZ67). Source: Dual enzymatic routes to L-tyrosine and L-phenylalanine via pretyrosine in Pseudomonas aeruginosa (PMID 407230).
  - Prephenate => H2O + CO2 + Phenylpyruvate; inhibited by L-Phenylalanine; rate law Competitive inhibition; pH 7.9, 37 °C; Ki(L-Phenylalanine) 5e-05 M, concentration(Prephenate) 0.001 M